Enzyme: gamma-muurolene synthase
EC 4.2.3.126
Class: Lyases > Carbon-oxygen lyases > Acting on phosphates
Systematic name: (2E,6E)-farnesyl-diphosphate diphosphate-lase (cyclizing, gamma-muurolene-forming)
Also called: Cop3

## Reaction
* (2E,6E)-farnesyl diphosphate = gamma-muurolene + diphosphate

## Reactions in KEGG
* trans,trans-Farnesyl diphosphate <=> gamma-Muurolene + Diphosphate (R10005)

## Substrates
* (2E,6E)-farnesyl diphosphate

## Products
* gamma-muurolene; diphosphate

## Comment
* The enzyme has been characterized from the fungus Coprinus cinereus. Also gives germacrene A and alpha-muurolene, see EC 4.2.3.23, germacrene-A synthase and EC 4.2.3.125, alpha-muurolene synthase.

## Orthologs
* alpha-muurolene/germacrene-A/gamma-muurolene/(+)-delta-cadinol synthase (COP3, K21927)

## History
* EC 4.2.3.126 created 2012

## References
* Agger S et al. Diversity of sesquiterpene synthases in the basidiomycete Coprinus cinereus. Mol Microbiol 72:1181-95 (2009) PMID:19400802
* Lopez-Gallego F et al. Selectivity of fungal sesquiterpene synthases: role of the active site's H-1 alpha loop in catalysis. Appl Environ Microbiol 76:7723-33 (2010) PMID:20889795
